Reaction: D-mannose + NADP(+) = H(+) + D-glucosone + NADPH
Mass and charge balanced.
Compounds:
- D-mannose (MNXM1364107; chebi:4208), C6H12O6, charge 0, SMILES OC[C@H]1OC(O)[C@@H](O)[C@@H](O)[C@@H]1O
- NADP(+) (MNXM5; chebi:58349), C21H25N7O17P3, charge -3, SMILES NC(=O)C1=CC=C[N+]([C@@H]2O[C@H](COP(=O)([O-])OP(=O)([O-])OC[C@H]3O[C@@H](N4C=NC5=C4N=CN=C5N)[C@H](OP(=O)([O-])[O-])[C@@H]3O)[C@@H](O)[C@H]2O)=C1
- H(+) (MNXM1; mnx:PROTON), H, charge 1, SMILES [H+]
- D-glucosone (MNXM7244; chebi:52417), C6H10O6, charge 0, SMILES O=CC(=O)[C@@H](O)[C@H](O)[C@H](O)CO
- NADPH (MNXM738702; chebi:57783), C21H26N7O17P3, charge -4, SMILES NC(=O)C1=CN([C@@H]2O[C@H](COP(=O)([O-])OP(=O)([O-])OC[C@H]3O[C@@H](N4C=NC5=C4N=CN=C5N)[C@H](OP(=O)([O-])[O-])[C@@H]3O)[C@@H](O)[C@H]2O)C=CC1

The same reaction in each source database:
- SABIO-RK: H+ + NADPH + D-Glucosone = NADP+ + D-Mannose

Names: 1,5-anhydro-D-fructose reductase (1,5-anhydro-D-mannitol-forming)
EC numbers: 1.1.1.292 (1,5-anhydro-D-fructose reductase (1,5-anhydro-D-mannitol-forming))
Source identifiers: SABIO-RK 12856
MetaNetX MNXR197265
